MNXR198292: L-arabinose isomerase

Reaction: L-ribulose (MNXM1371689) = aldehydo-L-arabinose (MNXM734859)
Mass and charge balanced.
Compounds:
- L-ribulose (MNXM1371689; chebi:16880), C5H10O5, charge 0, SMILES O=C(CO)[C@@H](O)[C@@H](O)CO
- aldehydo-L-arabinose (MNXM734859; chebi:6182), C5H10O5, charge 0, SMILES O=C[C@H](O)[C@@H](O)[C@@H](O)CO
EC numbers: 5.3.1.4 (L-arabinose isomerase); 5.3.1.5 (xylose isomerase)

The same reaction in each source database:
- SABIO-RK 1860: L-Arabinose = L-Ribulose
